L-homocysteine biosynthesis in Nitratidesulfovibrio vulgaris (strain ATCC 29579 / DSM 644 / CCUG 34227 / NCIMB 8303 / VKM B-1760 / Hildenborough) (Desulfovibrio vulgaris)

Class: Amino-acid biosynthesis

Sub-pathway: L-homocysteine from S-adenosyl-L-homocysteine
Step 1 of 1: Adenosylhomocysteinase, gene ahcY (DVU_0607), UniProt Q72EH1, EC 3.13.2.1
  S-adenosyl-L-homocysteine + H2O = L-homocysteine + adenosine [RHEA:21708]
  Cofactors: NAD(+)
  Location: Cytoplasm
  Evidence for the pathway: by sequence model
